4-(phosphonatooxy)-L-threonine(2-) (Homo sapiens): relations recorded in HumanCyc
These relations were computed from reaction records, so a cited paper may support only one of the underlying steps.

4-(phosphonatooxy)-L-threonine(2-) is used to produce (R)-3-hydroxy-2-oxo-4-(phosphonatoooxy)butanoate; L-glutamate(1-).
4-(phosphonatooxy)-L-threonine(2-) reacts with 2-oxoglutarate(2-).